Equation: cytidine(2278) in 25S rRNA + S-adenosyl-L-methionine = 5-methylcytidine(2278) in 25S rRNA + S-adenosyl-L-homocysteine + H(+)
Left side:
- cytidine(2278) in 25S rRNA: GENERIC:10391; reactive part CMP residue (CHEBI:82748, position 2278)
- S-adenosyl-L-methionine [S-adenosyl-L-methionine zwitterion]: CHEBI:59789; formula C15H23N6O5S, charge 1; SMILES C[S+](CC[C@H]([NH3+])C(=O)[O-])C[C@H]1O[C@@H](n2cnc3c(N)ncnc32)[C@H](O)[C@@H]1O
Right side:
- 5-methylcytidine(2278) in 25S rRNA: GENERIC:10392; reactive part 5-methylcytidine 5'-phosphate residue (CHEBI:74483, position 2278)
- S-adenosyl-L-homocysteine [S-adenosyl-L-homocysteine zwitterion]: CHEBI:57856; formula C14H20N6O5S, charge 0; SMILES Nc1ncnc2c1ncn2[C@@H]1O[C@H](CSCC[C@H]([NH3+])C(=O)[O-])[C@@H](O)[C@H]1O
- H(+) [hydron]: CHEBI:15378; formula H, charge 1; SMILES [H+]
Reaction SMILES (left to right): *O[C@H]1[C@@H](O)[C@H](N2C=CC(N)=NC2=O)O[C@@H]1COP(*)(=O)[O-].C[S+](CC[C@H]([NH3+])C(=O)[O-])C[C@H]1O[C@@H](N2C=NC3=C2N=CN=C3N)[C@H](O)[C@@H]1O>>*O[C@H]1[C@@H](O)[C@H](N2C=C(C)C(N)=NC2=O)O[C@@H]1COP(*)(=O)[O-].NC1=NC=NC2=C1N=CN2[C@@H]1O[C@H](CSCC[C@H]([NH3+])C(=O)[O-])[C@@H](O)[C@H]1O.[H+]
Status: approved, chemically balanced.
Specific form of: a cytidine in 25S rRNA + S-adenosyl-L-methionine = a 5-methylcytidine in 25S rRNA + S-adenosyl-L-homocysteine + H(+) (RHEA:47780)

Enzymes curated in Swiss-Prot (1 proteins, 1 organisms):
- Saccharomyces cerevisiae (strain ATCC 204508 / S288c) (Baker's yeast): RCM1 (P53972; physiological direction left-to-right; experimental; PMID:23913415, PMID:25125595, PMID:25635753)

Literature: PMID:23913415

Enzyme classification: EC 2.1.1.311, 25S rRNA (cytosine(2278)-C(5))-methyltransferase
Cross-references: MetaCyc RXN-15844
Rhea entry RHEA:43180.
